# superpathway of guanosine nucleotides de novo biosynthesis I (PWY-7228)

Organism: Pseudomonas aeruginosa PAO1
Source: PAMDB

## Reactions of these enzymes among the pathway's metabolites
1. L-glutamine + H2O => L-glutamate + ammonium; enzyme: probable glutamine amidotransferase (PA3459)
2. dGDP + Adenosine triphosphate => Adenosine diphosphate + dGTP + ADP; enzyme: Nucleoside diphosphate kinase (ndk)
3. GDP + ATP => GTP + ADP; enzyme: Nucleoside diphosphate kinase (ndk)

## Proteins
Inosine-5'-monophosphate dehydrogenase (guaB, PA3770); probable glutamine amidotransferase pauD1 (spuA, PA0297); probable glutamine amidotransferase (PA0531); probable glutamine amidotransferase (PA3459); GMP synthase [glutamine-hydrolyzing] (guaA, PA3769); Guanylate kinase (gmk, PA5336); Ribonucleoside-diphosphate reductase 1 subunit alpha (nrdA, PA1156); Ribonucleoside-diphosphate reductase 1 subunit beta (nrdB, PA1155); Nucleoside diphosphate kinase (ndk, PA3807)

## Metabolites
dGTP; dGDP; GTP; GDP; ADP; L-glutamine; L-glutamate; ATP; ammonium; GMP; AMP; diphosphate; NAD+; H2O; IMP; XMP; NADH; H+